Pathway: iron-sulfur cluster biosynthesis
Organism: Schizosaccharomyces pombe (strain 972 / ATCC 24843) (Fission yeast)

Class: Cofactor biosynthesis

Member: Iron sulfur cluster assembly protein 1, mitochondrial, gene isu1, UniProt Q9UTC6
  Cofactors: [2Fe-2S] cluster
  Location: Mitochondrion. Mitochondrion matrix
  Function: Scaffold protein for the de novo synthesis of iron-sulfur (Fe-S) clusters within mitochondria, which is required for maturation of both mitochondrial and cytoplasmic [2Fe-2S] and [4Fe-4S] proteins. First, a [2Fe-2S] cluster is transiently assembled on the scaffold protein isu1. In a second step, the cluster is released from isu1, transferred to a glutaredoxin, followed by the formation of mitochondrial [2Fe-2S] proteins, the synthesis of [4Fe-4S] clusters and their target-specific insertion into the recipient apoproteins. Cluster assembly on isu1 depends on the function of the cysteine desulfurase complex nfs1-isd11, which serves as the sulfur donor for cluster synthesis, the iron-binding protein frataxin as the putative iron donor, and the electron transfer chain comprised of ferredoxin reductase and ferredoxin, which receive their electrons from NADH.
  Evidence for the pathway: by similarity
